ANP32A (Homo sapiens): relations recorded in Comparative Toxicogenomics Database

ANP32A is affected by 17beta-estradiol [PMID 36534342]; Copper [PMID 20971185]; N(alpha)-methyl-L-tryptophan [PMID 31054353]; Resveratrol [PMID 23557933]; aflatoxin B1 [PMID 27153756]; all-trans-retinoic acid [PMID 21934132]; aristolochic acid A [PMID 33212167]; arsenite(3-) [PMID 36534342]; atrazine [PMID 25275270]; benzo[a]pyrene [PMID 17292933, 20064835, 21964900]; benzo[a]pyrene diol epoxide I [PMID 20382639]; bisphenol A [PMID 21786754, 25181051, 30903817, 33376534, 33670352]; bisphenol F [PMID 34186270]; cisplatin [PMID 21151649, 21858171, 27594783]; cobalt dichloride [PMID 19376846]; copper(II) sulfate [PMID 19549813, 19789285]; coumestrol [PMID 19167446]; cyclosporin A [PMID 20106945, 25562108]; diazinon [PMID 22964155]; doxorubicin [PMID 29385562, 29803840]; ethyl methanesulfonate [PMID 23649840]; folic acid [PMID 21867686, 25629700]; formaldehyde [PMID 23649840]; genistein [PMID 18847459]; hydrogen peroxide [PMID 18951874].
ANP32A is affected by isoflavones [PMID 16365062]; ivermectin [PMID 32959892]; methyl methanesulfonate [PMID 23649840, 26011545]; methylmercury compound [PMID 18959786]; ozone [PMID 35430440]; paracetamol [PMID 18544908, 21420995, 29067470]; piroxicam [PMID 21858171]; quercetin [PMID 19207037]; quinoline [PMID 18645022]; silicon dioxide [PMID 25895662]; sodium arsenite [PMID 29319823]; sunitinib [PMID 31533062]; tert-butyl hydroperoxide [PMID 15336504]; urethane [PMID 28818685]; valproic acid [PMID 21427059, 28001369, 29154799].